chlorobenzilate
Mus musculus, Comparative Toxicogenomics Database, MeSH C004659

Interactions in context:
- chlorobenzilate binds to and results in increased activity of NR1I2 protein (PMID 21115097, 33049310)
- chlorobenzilate binds to and results in increased activity of PPARG protein (PMID 33049310)
